A KEGG ortholog group

[Functional classification]
  KEGG Orthology (KO) > Brite Hierarchies > Protein families: genetic information processing > Chromosome and associated proteins
  Chromosome and associated proteins > Eukaryotic type > Centromeric chromatin formation proteins > Kinetochore proteins > KMN network proteins > MIS12 complex

This ortholog is polyamine-modulated factor 1.
KEGG ortholog K11546
Symbol: PMF1

[Genes in model organisms]
  Homo sapiens (human): PMF1-BGLAP, PMF1
  Mus musculus (house mouse): Pmf1
  Rattus norvegicus (rat): Pmf1
  Danio rerio (zebrafish): pmf1

[References]
  Wang Y et al. Characterization of the interaction between the transcription factors human polyamine modulated factor (PMF-1) and NF-E2-related factor 2 (Nrf-2) in the transcriptional regulation of the spermidine/spermine N1-acetyltransferase (SSAT) gene. Biochem J 355:45-9 (2001) doi:10.1042/bj3550045
  Obuse C et al. A conserved Mis12 centromere complex is linked to heterochromatic HP1 and outer kinetochore protein Zwint-1. Nat Cell Biol 6:1135-41 (2004) doi:10.1038/ncb1187
  Kline SL et al. The human Mis12 complex is required for kinetochore assembly and proper chromosome segregation. J Cell Biol 173:9-17 (2006) doi:10.1083/jcb.200509158
